MNXR170823: reaction in the MetaNetX namespace

Reaction: AH2 + D-ribulose 5-phosphate = A + 1-deoxy-D-xylulose 5-phosphate + H2O
Not balanced or not checked.
Compounds:
- AH2 (MNXM1105763; chebi:17499), H4*, charge 0, SMILES [H][*]([H])([H])[H]
- D-ribulose 5-phosphate (MNXM145; chebi:58121), C5H9O8P, charge -2, SMILES O=C(CO)[C@H](O)[C@H](O)COP(=O)([O-])[O-]
- A (MNXM35; chebi:13193), H4*, charge 0, SMILES [H][*]([H])([H])[H]
- 1-deoxy-D-xylulose 5-phosphate (MNXM622; chebi:57792), C5H9O7P, charge -2, SMILES CC(=O)[C@@H](O)[C@H](O)COP(=O)([O-])[O-]
- H2O (WATER; mnx:WATER), H2O, charge 0, SMILES [H]O[H]

The same reaction in each source database:
- Rhea 56944: D-ribulose 5-phosphate + AH2 = 1-deoxy-D-xylulose 5-phosphate + A + H2O
